# N-acylsphingosine amidohydrolase
KEGG reaction R06518

## Equation
Dihydroceramide + H2O <=> Fatty acid + Sphinganine

## Compounds
* H2O (C00001, H2O)
* Fatty acid (C00162, CHO2R)
* Sphinganine (C00836, C18H39NO2)
* Dihydroceramide (C12126, C19H38NO3R)

## Substrate-product pairs
* Sphinganine / Dihydroceramide (RC00064)
* Fatty acid / Dihydroceramide (RC00328)

## Pathways
* Sphingolipid metabolism (map00600)
* Metabolic pathways (map01100)

## Enzymes
* ceramidase (EC 3.5.1.23)

## Orthologs
* dihydroceramidase (ACER3, YDC1, K04711): human ACER3; budding yeast YDC1; Arabidopsis ATCES1
* acid ceramidase (ASAH1, K12348): human ASAH1
* neutral ceramidase (ASAH2, K12349): human ASAH2; Arabidopsis AT1G07380, AT2G38010, AT5G58980
